6-Amino-2-oxohexanoate <=> Delta1-Piperideine-2-carboxylate + H2O
KEGG reaction R04175

[Equation]
6-Amino-2-oxohexanoate <=> Delta1-Piperideine-2-carboxylate + H2O

[Compounds]
- H2O (C00001, H2O)
- 6-Amino-2-oxohexanoate (C03239, C6H11NO3)
- Delta1-Piperideine-2-carboxylate (C04092, C6H9NO2)

[Substrate-product pairs]
- 6-Amino-2-oxohexanoate / Delta1-Piperideine-2-carboxylate (RC00890)

[Pathways]
- Lysine degradation (map00310)
- Tropane, piperidine and pyridine alkaloid biosynthesis (map00960)
- Metabolic pathways (map01100)
- Microbial metabolism in diverse environments (map01120)

[Modules]
- Lysine degradation, bacteria, L-lysine => D-lysine => succinate (M00960)

[Comment]
- non-enzymatic

[Cross-references]
- RHEA: 31070
